MNXR167775: reaction in the MetaNetX namespace

Reaction: hexadecanedioyl-CoA + O2 = (2E)-hexadecenedioyl-CoA + H2O2
Mass and charge balanced.

The same reaction in each source database:
- Rhea 40275: hexadecanedioyl-CoA + O2 = (2E)-hexadecenedioyl-CoA + H2O2
